# The Rotavirus Pore-forming Membrane Fusion Complex (Rotavirus MFC) Family (TC 1.G.19)

Transporter Classification Database family. Class 1: Channels/Pores; subclass 1.G: Viral Fusion Pores.

Fusion activity allowing rotavirus entry into a cell depends on the processing of several proteins, the primary ones being VP4 (which is cleaved into VP5 and VP8), and the secondary ones possibly being VP2 and VP6 (Gilbert and Greenberg 1997; Gilbert and Greenberg 1998). The spike protein VP4 is a principal component in the entry apparatus of rotavirus, a non-enveloped virus that causes gastroenteritis and kills ~440,000 children each year. Trypsin cleavage of VP4 primes the virus for entry by triggering a rearrangement that rigidifies the VP4 spikes. VP4 is cleaved to VP5 and VP8, and VP5 can permeabilize membranes (Denisova et al. 1999). Dormitzer et al. 2004 determined the crystal structure, at 3.2 A resolution, of the main part of VP4 that projects from the virion, revealing a coiled-coil stabilized trimer. VP4 undergoes a rearrangement in which the oligomer reorganizes and each subunit folds back on itself, translocating a potential membrane-interaction peptide from one end of the spike to the other. This rearrangement resembles the conformational transitions of membrane fusion proteins of enveloped viruses.

Non-enveloped viruses of different types have evolved distinct mechanisms for penetrating a cellular membrane during infection. Rotavirus penetration appears to occur by a process resembling enveloped-virus fusion: membrane distortion linked to conformational changes in a viral protein. Evidence for such a mechanism comes from crystallographic analyses of fragments of VP4, the rotavirus-penetration protein, and infectivity analyses of structure-based VP4 mutants. Settembre et al. 2011 described the structure of an infectious rotavirus particle determined at 4.3 Å resolution. CryoEM image reconstruction permited a nearly complete trace of the VP4 polypeptide chain, including the positions of most side chains. It showed how the two subfragments of VP4 (VP8(*) and VP5(*)) retain their association after proteolytic cleavage. It revealed multiple structural roles for the β-barrel domain of VP5(*), and specified interactions of VP4 with other capsid proteins.

Enveloped viruses cross membranes through well-characterized membrane fusion mechanisms, but non-enveloped viruses, such as rotaviruses, require the destabilization of the host cell membrane by poorly understood processes. Elaid et al. 2014 identified, in the C-terminal region of the rotavirus glycoprotein VP7, a peptide that contains a putative membrane domain that folds into an amphipathic α-helix. Its structure was confirmed and the peptide inserted into membranes and permeabilized them although the native protein VP7 did not. In a hydrophobic environment, this helix has amphipathic properties characteristic of membrane-perforating peptides. Surprisingly, its structure varies from that of its counterpart in the structure of the native protein VP7, as was determined by X-ray crystalography. Such peptides could play a role by facilitating membrane crossing by non-enveloped viruses during cell infection (Elaid et al. 2014).